Drug: Pomotrelvir (USAN/INN)
KEGG drug D12522

Properties
Formula: C23H26ClN5O3
Exact mass: 455.1724
Mol weight: 455.94

Efficacy
Antiviral

Targets
SARS coronavirus 3C-like proteinase

Pathways of the targets
Viral genome structure (ko03230)
Virion - Coronavirus (ko03262)
Coronavirus disease (ko05171)

Class
Antiviral
DG03174  Anti-SARS-CoV-2 agent
DG03347  COVID 3CL protease inhibitor

Classification
Drug groups > Antiviral > DG03174  Anti-SARS-CoV-2 agent > DG03347  COVID 3CL protease inhibitor
Antimicrobials > Antivirals > Polyprotein cleavage inhibitor > SARS-CoV 3C protease inhibitor

Comment
Prevention and treatment of COVID-19

Cross-references
CAS: 2713437-86-4
PubChem: 497620935
